Pathway: L-threonine degradation via oxydo-reductase pathway
Organism: Shewanella halifaxensis (strain HAW-EB4)

Class: Amino-acid degradation

Sub-pathway: glycine from L-threonine
Step 1 of 2: L-threonine 3-dehydrogenase, gene tdh (Shal_4216), UniProt B0TNM4, EC 1.1.1.103
  L-threonine + NAD(+) = (2S)-2-amino-3-oxobutanoate + NADH + H(+) [RHEA:13161]
  Cofactors: Zn(2+)
  Location: Cytoplasm
  Evidence for the pathway: by sequence model
